Organism: Sus scrofa
Source: miRTarBase
Content: experimentally tested microRNA to target interactions; genes are those of the organism named

Repressed targets with strong evidence (2):
- IL13RA1 (interleukin 13 receptor subunit alpha 1): Luciferase reporter assay; PMID 26589421
- ATP6V1A (ATPase H+ transporting V1 subunit A): Luciferase reporter assay; PMID 26589421

microRNA: ssc-miR-143-3p
